Text mining of the figure suggests these Homo sapiens genes: ARAF, PIK3R5, PIK3CA, RAF1, PRKCZ, PRKCD, PRKCQ, PRKCE, CCND2, PIK3R4, MAPK1, PRKCH, MAP2K2, PRKCB, PRKCA, CCND3, PIK3CB, PIK3R6, MAPK3, BRAF, PRKD3, KRAS, MAP2K1, PRKCI, CCND1, TYK2, PIK3R3, JAK1, PIK3CD, HRAS, PIK3CG, GSK3B, PRKCG, STAT3, JAK3, GSK3A, JAK2, NRAS

Caption: Simplified pathway and drug interactions. Shown are simplified pathways targeted in the three and four-drug combination treatment of nonsmall cell lung cancer cells A549 and primary fibroblast AG02603 cells that are already known or reported. The dashed arrows indicate indirect connections.
Paper: Systematic quantitative characterization of cellular responses induced by multiple signals. Ibrahim Al-Shyoukh, et al. BMC Syst Biol. 2011;5:88-88. PMC3138445, F2
Pathway figure: Simplified pathway and drug interactions
